A computational model on the modulation of mitogen-activated protein kinase (MAPK) and Akt pathways in heregulin-induced ErbB signalling (CellML model, repository JANNA17/MASTER2026)

Publication: PMID 12691603

This version of the model has been checked in COR and OpenCell and it runs to replicate the published results. The units have been checked and they are consistent.
ABSTRACT: ErbB tyrosine kinase receptors mediate mitogenic signal cascade by binding a variety of ligands and recruiting the different cassettes of adaptor proteins. In the present study, we examined heregulin (HRG)-induced signal transduction of ErbB4 receptor and found that the phosphatidylinositol 3'-kinase (PI3K)-Akt pathway negatively regulated the extracellular signal-regulated kinase (ERK) cascade by phosphorylating Raf-1 on Ser(259). As the time-course kinetics of Akt and ERK activities seemed to be transient and complex, we constructed a mathematical simulation model for HRG-induced ErbB4 receptor signalling to explain the dynamics of the regulation mechanism in this signal transduction cascade. The model reflected well the experimental results observed in HRG-induced ErbB4 cells and in other modes of growth hormone-induced cell signalling that involve Raf-Akt cross-talk. The model suggested that HRG signalling is regulated by protein phosphatase 2A as well as Raf-Akt cross-talk, and protein phosphatase 2A modulates the kinase activity in both the PI3K-Akt and MAPK (mitogen-activated protein kinase) pathways.
The original paper reference is cited below:
A computational model on the modulation of mitogen-activated protein kinase (MAPK) and Akt pathways in heregulin-induced ErbB signalling, Mariko Hatakeyama, Shuhei Kimura, Takashi Naka, Takuji Kawasaki, Noriko Yumoto, Mio Ichikawa, Jae-Hoon Kim, Kazuki Saito, Mihoro Saeki, Mikako Shirouzu, Shigeyuki Yokoyama, and Akihiko Konagaya, 2003, The Biochemical Journal, 373, 451-463. PubMed ID: 12691603

Component PI3K
  values: kf1 = 0.0012 second order rate constant, kb1 = 0.00076 first order rate constant, kf2 = 0.01 second order rate constant, kb2 = 0.1 first order rate constant, kf3 = 1 first order rate constant, kb3 = 0.01 first order rate constant, kf34 = 0.001 first order rate constant, kb34 = 0 first order rate constant, V4 = 62.5 flux, k4 = 50 nm, kf5 = 0.1 second order rate constant, kb5 = 1 first order rate constant, kf6 = 20 first order rate constant, kb6 = 5 first order rate constant, kf7 = 60 first order rate constant, kb7 = 546 first order rate constant, kf8 = 2040 first order rate constant, kb8 = 15700 second order rate constant, kf9 = 40.8 first order rate constant, kb9 = 0 second order rate constant, V10 = 0.0154 flux, k10 = 340 nm, kf23 = 0.1 second order rate constant, kb23 = 2 first order rate constant, kf24 = 9.85 first order rate constant, kb24 = 0.0985 first order rate constant, kf25 = 45.8 first order rate constant, kb25 = 0.047 second order rate constant, V26 = 2620 flux, k26 = 3680 nm, R = 80 nm, Shc = 1000 nm, PI3K = 10 nm, HRG = 330 nm, R_HRG = 0 nm, R_HRG2 = 0 nm, Internalisation = 0 nm, RP = 0 nm, R_Shc = 0 nm, R_ShP = 0 nm, ShP = 0 nm, R_ShGS = 0 nm, ShGS = 0 nm, GS = 10 nm, R_PI3K = 0 nm, R_PI3Kstar = 0 nm, PI3Kstar = 0 nm, two = 2
  d(R)/dtime = (-kf1) * R * HRG + kb1 * R_HRG
  d(HRG)/dtime = (-kf1) * R * HRG + kb1 * R_HRG
  d(R_HRG)/dtime = kf1 * R * HRG - kb1 * R_HRG - two * (kf2 * R_HRG * R_HRG - kb2 * R_HRG2)
  d(R_HRG2)/dtime = kf2 * R_HRG * R_HRG - kb2 * R_HRG2 - (kf3 * R_HRG2 - kb3 * RP) + V4 * RP / (k4 + RP)
  d(RP)/dtime = kf3 * R_HRG2 - kb3 * RP - V4 * RP / (k4 + RP) - (kf5 * RP * Shc - kb5 * R_Shc) + kf8 * R_ShGS - kb8 * ShGS * RP - (kf23 * RP * PI3K - kb23 * R_PI3K) + kf25 * R_PI3Kstar - kb25 * RP * PI3Kstar - (kf34 * RP - kb34 * Internalisation)
  d(Internalisation)/dtime = kf34 * RP - kb34 * Internalisation
  d(R_Shc)/dtime = kf5 * RP * Shc - kb5 * R_Shc - (kf6 * R_Shc - kb6 * R_ShP)
  d(Shc)/dtime = -(kf5 * RP * Shc - kb5 * R_Shc) + V10 * ShP / (k10 + ShP)
  d(R_ShP)/dtime = kf6 * R_Shc - kb6 * R_ShP - (kf7 * R_ShP * GS - kb7 * R_ShGS)
  d(GS)/dtime = -(kf7 * R_ShP * GS - kb7 * R_ShGS) + kf9 * ShGS - kb9 * GS * ShP
  d(ShP)/dtime = kf9 * ShGS - kb9 * GS * ShP - V10 * ShP / (k10 + ShP)
  d(R_ShGS)/dtime = kf7 * R_ShP * GS - kb7 * R_ShGS - (kf8 * R_ShGS - kb8 * ShGS * RP)
  d(ShGS)/dtime = kf8 * R_ShGS - kb8 * ShGS * RP - (kf9 * ShGS - kb9 * GS * ShP)
  d(R_PI3K)/dtime = kf23 * RP * PI3K - kb23 * R_PI3K - (kf24 * R_PI3K - kb24 * R_PI3Kstar)
  d(PI3K)/dtime = -(kf23 * RP * PI3K - kb23 * R_PI3K) + V26 * PI3Kstar / (k26 + PI3Kstar)
  d(R_PI3Kstar)/dtime = kf24 * R_PI3K - kb24 * R_PI3Kstar - (kf25 * R_PI3Kstar - kb25 * RP * PI3Kstar)
  d(PI3Kstar)/dtime = kf25 * R_PI3Kstar - kb25 * RP * PI3Kstar - V26 * PI3Kstar / (k26 + PI3Kstar)
  RP_percent = 5 * (RP + R_PI3K + R_PI3Kstar + R_ShGS + R_Shc + R_ShP) / 2
  PI3K_percent = 10 * PI3Kstar
  ShP_percent = ShP / 10
Component RasGDPtoRasGTP
  values: RasGTP = 0 nm, kf11 = 0.222 first order rate constant, k11 = 0.181 nm, V12 = 0.289 flux, k12 = 0.0571 nm, RasGDP = 120 nm
  d(RasGDP)/dtime = (-kf11) * ShGS * RasGDP / (k11 + RasGDP) + V12 * RasGTP / (k12 + RasGTP)
  d(RasGTP)/dtime = kf11 * ShGS * RasGDP / (k11 + RasGDP) - V12 * RasGTP / (k12 + RasGTP)
  v11 = kf11 * ShGS * RasGDP / (k11 + RasGDP)
  v12 = V12 * RasGTP / (k12 + RasGTP)
Component RAF
  values: RAF_star = 0 nm, kf13 = 1.53 first order rate constant, k13 = 11.7 nm, kf14 = 0.00673 first order rate constant, k14 = 8.07 nm, E = 7 nm, RAF = 100 nm
  d(RAF)/dtime = kf14 * (Akt_PIPP + E) * RAF_star / (k14 + RAF_star) - kf13 * RasGTP * RAF / (k13 + RAF)
  d(RAF_star)/dtime = (-kf14) * (Akt_PIPP + E) * RAF_star / (k14 + RAF_star) + kf13 * RasGTP * RAF / (k13 + RAF)
  v13 = kf13 * RasGTP * RAF / (k13 + RAF)
  v14 = kf14 * (Akt_PIPP + E) * RAF_star / (k14 + RAF_star)
Component Akt
  values: Akt_PIPP = 0 nm, kf27 = 16.9 first order rate constant, k27 = 39.1 nm, V28 = 17000 flux, k28 = 9.02 nm, kf29 = 507 second order rate constant, kb29 = 234 first order rate constant, V30 = 20000 flux, k30 = 80000 nm, kf31 = 0.107 first order rate constant, k31 = 4.35 nm, V32 = 20000 flux, k32 = 80000 nm, kf33 = 0.211 first order rate constant, k33 = 12 nm, k16 = 2200 nm, k18 = 60 nm, P = 800 nm, PIP3 = 0 nm, Akt = 10 nm, Akt_PIP3 = 0 nm, Akt_PIP = 0 nm, PP2A = 11.4 nm, one = 1
  d(P)/dtime = V28 * PIP3 / (k28 + PIP3) - kf27 * PI3Kstar * P / (k27 + P)
  d(PIP3)/dtime = (-V28) * PIP3 / (k28 + PIP3) + kf27 * PI3Kstar * P / (k27 + P) - (kf29 * PIP3 * Akt - kb29 * Akt_PIP3)
  d(Akt)/dtime = -(kf29 * PIP3 * Akt - kb29 * Akt_PIP3)
  d(Akt_PIP3)/dtime = kf29 * PIP3 * Akt - kb29 * Akt_PIP3 - V30 * Akt_PIP3 / (k30 * (one + Akt_PIP / k32) + Akt_PIP3) + kf31 * PP2A * Akt_PIP / (k31 * (one + MEKP / k16 + MEKPP / k18 + Akt_PIPP / k33) + Akt_PIP)
  d(Akt_PIP)/dtime = V30 * Akt_PIP3 / (k30 * (one + Akt_PIP / k32) + Akt_PIP3) - kf31 * PP2A * Akt_PIP / (k31 * (one + MEKP / k16 + MEKPP / k18 + Akt_PIPP / k33) + Akt_PIP) - V32 * Akt_PIP / (k32 * (one + Akt_PIP3 / k30) + Akt_PIP) + kf33 * PP2A * Akt_PIPP / (k33 * (one + MEKP / k16 + MEKPP / k18 + Akt_PIP / k31) + Akt_PIPP)
  d(Akt_PIPP)/dtime = V32 * Akt_PIP / (k32 * (one + Akt_PIP3 / k30) + Akt_PIP) - kf33 * PP2A * Akt_PIPP / (k33 * (one + MEKP / k16 + MEKPP / k18 + Akt_PIP / k31) + Akt_PIPP)
  Akt_PIPP_percent = 10 * Akt_PIPP
Component MEK
  values: MEKPP = 0 nm, PP2A = 11.4 nm, MEKP = 0 nm, MEK = 120 nm, kf15 = 3.5 first order rate constant, k15 = 317 nm, kf16 = 0.058 first order rate constant, k16 = 2200 nm, kf17 = 2.9 first order rate constant, k17 = 317 nm, kf18 = 0.058 first order rate constant, k18 = 60 nm, k31 = 4.35 nm, k33 = 12 nm, one = 1
  d(MEK)/dtime = (-kf15) * RAF_star * MEK / (k15 * (one + MEKP / k17) + MEK) + kf16 * PP2A * MEKP / (k16 * (one + MEKPP / k18 + Akt_PIP / k31 + Akt_PIPP / k33) + MEKP)
  d(MEKP)/dtime = kf15 * RAF_star * MEK / (k15 * (one + MEKP / k17) + MEK) - kf16 * PP2A * MEKP / (k16 * (one + MEKPP / k18 + Akt_PIP / k31 + Akt_PIPP / k33) + MEKP) - kf17 * RAF_star * MEKP / (k17 * (one + MEK / k15) + MEKP) + kf18 * PP2A * MEKPP / (k18 * (one + MEKP / k16 + Akt_PIP / k31 + Akt_PIPP / k33) + MEKPP)
  d(MEKPP)/dtime = kf17 * RAF_star * MEKP / (k17 * (one + MEK / k15) + MEKP) - kf18 * PP2A * MEKPP / (k18 * (one + MEKP / k16 + Akt_PIP / k31 + Akt_PIPP / k33) + MEKPP)
  MEKPP_percent = 5 * MEKPP / 6
  v15 = kf15 * RAF_star * MEK / (k15 * (one + MEKP / k17) + MEK)
  v16 = kf16 * PP2A * MEKP / (k16 * (one + MEKPP / k18 + Akt_PIP / k31 + Akt_PIPP / k33) + MEKP)
  v17 = kf17 * RAF_star * MEKP / (k17 * (one + MEK / k15) + MEKP)
  v18 = kf18 * PP2A * MEKPP / (k18 * (one + MEKP / k16 + Akt_PIP / k31 + Akt_PIPP / k33) + MEKPP)
Component ERK
  values: MKP3 = 2.4 nm, ERK = 1000 nm, ERKP = 0 nm, ERKPP = 0 nm, kf19 = 9.5 first order rate constant, k19 = 146000 nm, kf20 = 0.3 first order rate constant, k20 = 160 nm, kf21 = 16 first order rate constant, k21 = 146000 nm, kf22 = 0.27 first order rate constant, k22 = 60 nm, one = 1
  d(ERK)/dtime = (-kf19) * MEKPP * ERK / (k19 * (one + ERKP / k21) + ERK) + kf20 * MKP3 * ERKP / (k20 * (one + ERKPP / k22) + ERKP)
  d(ERKPP)/dtime = kf21 * MEKPP * ERKP / (k21 * (one + ERK / k19) + ERKP) - kf22 * MKP3 * ERKPP / (k22 * (one + ERKP / k20) + ERKPP)
  d(ERKP)/dtime = kf19 * MEKPP * ERK / (k19 * (one + ERKP / k21) + ERK) - kf20 * MKP3 * ERKP / (k20 * (one + ERKPP / k22) + ERKP) - kf21 * MEKPP * ERKP / (k21 * (one + ERK / k19) + ERKP) + kf22 * MKP3 * ERKPP / (k22 * (one + ERKP / k20) + ERKPP)
  ERKPP_percent = ERKPP / 10
  v19 = kf19 * MEKPP * ERK / (k19 * (one + ERKP / k21) + ERK)
  v20 = kf20 * MKP3 * ERKP / (k20 * (one + ERKPP / k22) + ERKP)
  v21 = kf21 * MEKPP * ERKP / (k21 * (one + ERK / k19) + ERKP)
  v22 = kf22 * MKP3 * ERKPP / (k22 * (one + ERKP / k20) + ERKPP)